Curated chemical-gene interactions, Comparative Toxicogenomics Database
Organism: Homo sapiens

Interactions in context:
- ADRA1A protein results in increased abundance of the compound (PMID 9570190)
- [Quinidine co-treated with Verapamil] inhibits the reaction [ADRA1A protein results in increased abundance of the compound] (PMID 9570190)
- Quinidine inhibits the reaction [ADRA1A protein results in increased abundance of the compound] (PMID 9570190)
- Verapamil inhibits the reaction [ADRA1A protein results in increased abundance of the compound] (PMID 9570190)
- ADRA1B protein results in increased abundance of the compound (PMID 9570190)
- [Quinidine co-treated with Verapamil] inhibits the reaction [ADRA1B protein results in increased abundance of the compound] (PMID 9570190)
- Quinidine inhibits the reaction [ADRA1B protein results in increased abundance of the compound] (PMID 9570190)
- Verapamil inhibits the reaction [ADRA1B protein results in increased abundance of the compound] (PMID 9570190)
- ADRA1D protein results in increased abundance of the compound (PMID 9570190)
- [Quinidine co-treated with Verapamil] inhibits the reaction [ADRA1D protein results in increased abundance of the compound] (PMID 9570190)
- Quinidine inhibits the reaction [ADRA1D protein results in increased abundance of the compound] (PMID 9570190)
- Verapamil inhibits the reaction [ADRA1D protein results in increased abundance of the compound] (PMID 9570190)
- [CASR protein mutant form results in increased susceptibility to Calcium] which results in increased abundance of the compound (PMID 7874174)
- CAT protein inhibits the reaction [Glucose promotes the reaction [EDN1 protein results in increased chemical synthesis of the compound]] (PMID 20691780)
- diphenyleneiodonium inhibits the reaction [Glucose promotes the reaction [EDN1 protein results in increased chemical synthesis of the compound]] (PMID 20691780)
- diphenyleneiodonium inhibits the reaction [Streptozocin promotes the reaction [EDN1 protein results in increased chemical synthesis of the compound]] (PMID 20691780)
- EDN1 protein results in increased chemical synthesis of the compound (PMID 20691780)
- Glucose promotes the reaction [EDN1 protein results in increased chemical synthesis of the compound] (PMID 20691780)
- Streptozocin promotes the reaction [EDN1 protein results in increased chemical synthesis of the compound] (PMID 20691780)
- HTR2B protein mutant form results in decreased abundance of the compound (PMID 15625277)
- benzene 1,2,4-trisphosphate inhibits the reaction [INPP5A protein results in increased metabolism of the compound] (PMID 18574825)
- Polyphosphates inhibits the reaction [INPP5A protein results in increased metabolism of the compound] (PMID 18574825)
- the compound inhibits the reaction [bisphenol A binds to ITPR1 protein] (PMID 33408296)
- TNFSF4 protein results in increased abundance of the compound (PMID 19416722)

Effects on cell and tissue processes:
- [Quercetin results in decreased 1-phosphatidylinositol 4-kinase activity] which results in decreased abundance of the compound, in Breast, Cell Line, Tumor (PMID 9381980)
- [Quercetin results in decreased 1-phosphatidylinositol 4-kinase activity] which results in decreased abundance of the compound, in Ovary, Cell Line, Tumor (PMID 9381980)

Compound: Inositol 1,4,5-Trisphosphate (MeSH D015544)
